Atherosclerosis
Organism: Homo sapiens
Source: DisGeNet, disease

Members (54):
1. ABCA1, ABCG5, ADIPOQ, AGER, AGT, AHR, ALOX15, ALOX5, ALOX5AP, APOA4, APOE, CCL2, CCL3, CCL4, CETP, CNR2, CRP, CYBA, CYP27A1, ESR1, FASLG, GSTM1, HP, HRH1, HSPA1B, ICAM1, IFNG, IGF2, IL6, LDLR, LPA, LTA4H, MMP1, NOS2, NOS3, NPC1, PARP1, PLA2G2A, PLAT, PON1, PPARG, PTGS2, SERPINE1, SIRT1, SOCS3, SOD1, SOD2, STAT3, TLR4, TNF
2. TRPV1, TTPA, VCAM1, VEGFA